Causal activity model. Organism: Homo sapiens.

1. protein serine kinase activity, enabled by cAMP-dependent protein kinase complex [PMID 31314152]
   input: LAMTOR4 [PMID 31314152]
   part of: negative regulation of TORC1 signaling [PMID 31314152]
   directly negatively regulates (-) step 2 (Ragulator complex guanyl-nucleotide exchange factor activity) [PMID 31314152]

2. guanyl-nucleotide exchange factor activity, enabled by Ragulator complex [PMID 22980980, PMID 29107538]
   input: RRAGA [PMID 22980980]
   occurs in: lysosomal membrane [PMID 29158492]
   part of: positive regulation of TORC1 signaling (part of cellular response to nutrient levels) [PMID 22980980]
   directly positively regulates (+) step 3 (RRAGA GTP binding) [PMID 22980980, PMID 29107538]

3. GTP binding, enabled by RRAGA [PMID 31601708, PMID 31601764]
   occurs in: lysosomal membrane [PMID 31601764]
   part of: positive regulation of TORC1 signaling (part of cellular response to nutrient levels) [PMID 31601708, PMID 31601764]

Gene products: LAMTOR4, RRAGA

Model: Negative regulation of the canonical mTORC1 signaling via phosphorylation of LAMTOR4 by PKA (Human)